EC 3.2.1.83: kappa-carrageenase (BRENDA) (part 2 of 3)
Reaction: Endohydrolysis of (1->4)-beta-D-linkages between D-galactose 4-sulfate and 3,6-anhydro-D-galactose in kappa-carrageenans

Protein in Cytophaga sp.: 1k-C783 [Sarwar 1983, Sarwar 1985, Sarwar 1987]; studied in [Hu 2006]
Natural substrates and products in Cytophaga sp.: glucose, cellobiose and galactose inhibit enzyme production [Sarwar 1983]
Substrates and products in Cytophaga sp.: kappa-carrageenan + H2O -> ? [Sarwar 1983, Sarwar 1985, Sarwar 1987]; kappa-carrageenan + H2O -> ? (low-molecular-weight carrageenan oligosaccharides are obtained. Antitumor activities of the oligosaccharides are tested on Sarcoma 180 tumor transplanted in mice. The carrageenan oligosaccharide show much higher tumor inhibition (70.8%) and catalase activity at a dosage of 100 mg/kg compared with the control group) [Hu 2006]
Inhibitors (-) in Cytophaga sp.: AgNO3 (1 mM, complete inhibition) [Sarwar 1983]; CuSO4 (1 mM, 31.3% inhibition) [Sarwar 1983]; HgCl2 (1 mM, complete inhibition) [Sarwar 1983]; KCl (1 mM, 27.4% inhibition) [Sarwar 1983]; MgCl2 (1 mM, 15.4% inhibition) [Sarwar 1983]; MnCl2 (1 mM, 15.4% inhibition) [Sarwar 1983]; NaCl (1.5% or above, complete inhibition) [Sarwar 1983]; ZnCl2 (1 mM, 50% inhibition) [Sarwar 1983]
Ki in Cytophaga sp.: 1 mM for ZnCl2 [Sarwar 1983]
Specific activity in Cytophaga sp.: 6 µmol/min/mg (measurement of production of reducing sugar) [Sarwar 1987]
Localisation in Cytophaga sp.: extracellular [Sarwar 1983, Sarwar 1985, Sarwar 1987]
Source tissue in Cytophaga sp.: culture medium [Sarwar 1983, Sarwar 1987]; culture medium (synthesized and released from resting cells and growing cells) [Sarwar 1985]
Subunits in Cytophaga sp.: x * 100000, SDS-PAGE [Sarwar 1987]
Molecular weight in Cytophaga sp.: 32940 Da (electrospray mass spectrometry) [Sarwar 1987]; 100000 Da (x * 100000, SDS-PAGE) [Sarwar 1987]
pH optimum in Cytophaga sp.: 7 [Sarwar 1983]; 7.6 [Sarwar 1987]
pH range in Cytophaga sp.: 7.4-8.4 (about 60% of maximal activity at pH 7.4 and at pH 8.4) [Sarwar 1987]
Temperature optimum in Cytophaga sp.: 25-50 °C [Sarwar 1983]; 25 °C [Sarwar 1987]
Temperature range in Cytophaga sp.: 15-45 °C (15°C: about 40% of maximal activity, 45°C: about 50% of maximal activity) [Sarwar 1987]
Thermal stability in Cytophaga sp.: 50 °C (15 min, more than 70% loss of activity) [Sarwar 1983]; 55 °C (10 min, complete inactivation) [Sarwar 1983]

Protein in Microbulbifer elongatus: studied in [Khambhaty 2007, Chauhan 2016]
Natural substrates and products in Microbulbifer elongatus: kappa-carrageen + H2O -> D-galactose + ? (the enzyme cleaves the internal beta-(1-4) linkages of kappa-carrageenan yielding a series of even-numbered oligosaccharides) [Chauhan 2016]
Substrates and products in Microbulbifer elongatus: kappa-carrageenan + H2O -> ? [Khambhaty 2007]; isolated kappa-carrageenase can successfully generate protoplasts of Kappaphycus alvarezii. No activity with lambda-carrageenan, ioro-carrageenan and LMP agarose [Khambhaty 2007]
Inhibitors (-) in Microbulbifer elongatus: AlCl3 (1 mM, 39.7% inhibition) [Khambhaty 2007]; BaCl2 (1 mM, 26.8% inhibition) [Khambhaty 2007]; CaCl2 (1 mM, 50.7% inhibition) [Khambhaty 2007]; FeCl3 (1 mM, 36.5% inhibition) [Khambhaty 2007]; HgCl2 (1 mM, 40.9% inhibition) [Khambhaty 2007]; KCl (1 mM, 38% inhibition) [Khambhaty 2007]; MgCl2 (1 mM, 52.9% inhibition) [Khambhaty 2007]; MnCl2 (1 mM, 36% inhibition) [Khambhaty 2007]
KM in Microbulbifer elongatus: Km-value for kappa-carrageenan is 6.66 mg/ml [Khambhaty 2007]
Specific activity in Microbulbifer elongatus: 426.2 µmol/min/mg [Khambhaty 2007]
Localisation in Microbulbifer elongatus: extracellular [Khambhaty 2007, Chauhan 2016]
Subunits in Microbulbifer elongatus: monomer (1 * 128000, SDS-PAGE) [Khambhaty 2007]
Molecular weight in Microbulbifer elongatus: 128000 Da (gel filtrration) [Khambhaty 2007]
pH optimum in Microbulbifer elongatus: 5.6 (and a second optimum at pH 7.7) [Khambhaty 2007]; 7.7 (and a second optimum at pH 5.6) [Khambhaty 2007]
pH range in Microbulbifer elongatus: 4.8-9 (pH 4.8: about 70% of maximal activity, pH 9.0: about 60% of maximal activity) [Khambhaty 2007]
Temperature optimum in Microbulbifer elongatus: 40 °C [Khambhaty 2007]
Thermal stability in Microbulbifer elongatus: 20 °C (40% loss of activity within 5 days, complete loss of activity within 12 days) [Khambhaty 2007]; 37 °C (5 days, 50% loss of activity) [Khambhaty 2007]
Stability in Microbulbifer elongatus: repeated freezing and thawing drastically reduces activity [Khambhaty 2007]
Storage in Microbulbifer elongatus: 20°C, 5 days, 40% loss of activity [Khambhaty 2007]; frozen, stable for 15 days [Khambhaty 2007]

Protein in Wenyingzhuangia aestuarii: A0A223FUT7 [Shen 2018]
Natural substrates and products in Wenyingzhuangia aestuarii: kappa-carrageen + H2O -> kappa-neocarratetraose + kappa-neocarrabiose [Shen 2018]
Substrates and products in Wenyingzhuangia aestuarii: the enzyme is incapable of hydrolyzing iota-carrageenan, lambda-carrageenan and agarose [Shen 2018]
Metals and ions in Wenyingzhuangia aestuarii: Ca2+ (133.23% activity at 1 mM) [Shen 2018]; Cd2+ (117.9% activity at 1 mM) [Shen 2018]; the enzyme is not significantly influenced by K+, Mg2+ and Zn2+ [Shen 2018]
Activators (+) in Wenyingzhuangia aestuarii: NaCl (highest activity at 100 mM) [Shen 2018]
Inhibitors (-) in Wenyingzhuangia aestuarii: EDTA (68.27% residual activity at 1 mM) [Shen 2018]; Hg2+ (15.35% residual activity at 1 mM) [Shen 2018]; Mn2+ (77.66% residual activity at 1 mM) [Shen 2018]; SDS (6.4% residual activity at 1 mM) [Shen 2018]
KM in Wenyingzhuangia aestuarii: 0.00017 mM for kappa-carrageen (at pH 8.0 and 25°C) [Shen 2018]
kcat in Wenyingzhuangia aestuarii: 27.54 s-1 for kappa-carrageen (at pH 8.0 and 25°C) [Shen 2018]
kcat/KM in Wenyingzhuangia aestuarii: 165630 mM-1 s-1 for kappa-carrageen (at pH 8.0 and 25°C) [Shen 2018]
Subunits in Wenyingzhuangia aestuarii: x * 58000, recombinant enzyme, SDS-PAGE [Shen 2018]; x * 66582, calculated from amino acid sequence [Shen 2018]
pH optimum in Wenyingzhuangia aestuarii: 8 [Shen 2018]
Temperature optimum in Wenyingzhuangia aestuarii: 25 °C [Shen 2018]
Temperature range in Wenyingzhuangia aestuarii: 15-30 °C (the enzyme shows 81% and 52% of its maximal activity at 20°C and 15°C respectively. The activity vanishes rapidly at 30°C and 40°C) [Shen 2018]
pH stability in Wenyingzhuangia aestuarii: 6-10.5 (the enzyme is stable for 1 h between pH 6.0-10.5) [Shen 2018]
Thermal stability in Wenyingzhuangia aestuarii: 25 °C (42% of residual activity is retained after 24 h at 25°C) [Shen 2018]
Storage in Wenyingzhuangia aestuarii: 4°C, purified enzyme without any protective additives, at least 30 days, no loss of activity [Shen 2018]
Cloning in Wenyingzhuangia aestuarii: expressed in Escherichia coli BL21(DE3) cells [Shen 2018]
Purification in Wenyingzhuangia aestuarii: HisTrap column chromatography [Shen 2018]
Names used in Wenyingzhuangia aestuarii: Cgk16A [Shen 2018]

Protein in Vibrio sp. NJ-2: studied in [Zhu 2016]
Natural substrates and products in Vibrio sp. NJ-2: kappa-carrageen + H2O -> kappa-neocarraoctaose-sulfate + kappa-neocarrahexaose-sulfate + kappa-neocarratetraose-sulfate + kappa-neocarrabiose-sulfate [Zhu 2016]
Metals and ions in Vibrio sp. NJ-2: Ca2+ (108% activity at 1 mM) [Zhu 2016]; K+ (153% activity at 1 mM) [Zhu 2016]; Mg2+ (112% activity at 1 mM) [Zhu 2016]; Na+ (369% activity at 300 mM) [Zhu 2016]
Inhibitors (-) in Vibrio sp. NJ-2: Ba2+ (98% residual activity at 1 mM) [Zhu 2016]; Cu2+ (32% residual activity at 1 mM) [Zhu 2016]; EDTA (71% residual activity at 1 mM) [Zhu 2016]; Fe2+ (51% residual activity at 1 mM) [Zhu 2016]; Fe3+ (38% residual activity at 1 mM) [Zhu 2016]; Mn2+ (39% residual activity at 1 mM) [Zhu 2016]; Ni2+ (49% residual activity at 1 mM) [Zhu 2016]; SDS (56% residual activity at 1 mM) [Zhu 2016]; Zn2+ (21% residual activity at 1 mM) [Zhu 2016]
Subunits in Vibrio sp. NJ-2: x * 33000, SDS-PAGE [Zhu 2016]
pH optimum in Vibrio sp. NJ-2: 8 [Zhu 2016]
pH range in Vibrio sp. NJ-2: 6-9 (the enzyme maintains more than 70% of total activity between pH 6.0 and 9.0) [Zhu 2016]
Temperature optimum in Vibrio sp. NJ-2: 40 °C [Zhu 2016]
Temperature range in Vibrio sp. NJ-2: 30-50 °C (the enzyme maintains more than 60% of total activity at 30-50°C) [Zhu 2016]
pH stability in Vibrio sp. NJ-2: 6-10 (the enzyme maintains 80% of total activity after 24 h between pH 6.0 and 10.0. At pH 5.0 and 11.0, the activity drops to about 55% and 2%, respectively) [Zhu 2016]
Thermal stability in Vibrio sp. NJ-2: 10-40 °C (the enzyme maintains more than 90% of total activity after 30 min at 10-40°C. At 50°C, the activity drops to about 20%) [Zhu 2016]
Purification in Vibrio sp. NJ-2: ammonium sulfate precipitation, Sephadex 200 gel filtration, and Sephadex G-75 gel filtration [Zhu 2016]
Names used in Vibrio sp. NJ-2: CgkA [Zhu 2016]

Protein in Tamlana sp.: studied in [Sun 2010]
Substrates and products in Tamlana sp.: kappa-carrageenan + H2O -> kappa-neocarrabiose sulfate + D-galactose (the enzyme degrades kappa-carrageenan by hydrolyzing the beta-1,4 linkages to a series of homologous, even numbered oligosaccharides) [Sun 2010]
Inhibitors (-) in Tamlana sp.: Ba2+ (53.25% residual activity at 1 mM) [Sun 2010]; Ca2+ (70.84% residual activity at 1 mM) [Sun 2010]; Cu2+ (9.67% residual activity at 1 mM) [Sun 2010]; EDTA (56.26% residual activity at 1 mM) [Sun 2010]; Fe3+ (24.09% residual activity at 1 mM) [Sun 2010]; K+ (49.13% residual activity at 1 mM) [Sun 2010]; Mg2+ (65.93% residual activity at 1 mM) [Sun 2010]; Mn2+ (76.39% residual activity at 1 mM) [Sun 2010]; Na+ (85.13%, 84.95% and 46.77% residual activity at 10, 100 and 200 mM, respectively) [Sun 2010]; Zn2+ (16.17% residual activity at 1 mM) [Sun 2010]
Specific activity in Tamlana sp.: 0.0774 µmol/min/mg (cell-free culture supernatant, in 25 mM Tris-HCl (pH 8.0) at 30°C) [Sun 2010]; 6.192 µmol/min/mg (after 80.38fold purification, in 25 mM Tris-HCl (pH 8.0) at 30°C) [Sun 2010]
Subunits in Tamlana sp.: x * 66400, SDS-PAGE [Sun 2010]
Molecular weight in Tamlana sp.: 66400 Da (x * 66400, SDS-PAGE) [Sun 2010]
pH optimum in Tamlana sp.: 8 [Sun 2010]
Temperature optimum in Tamlana sp.: 30 °C [Sun 2010]
Temperature range in Tamlana sp.: 25-60 °C [Sun 2010]
pH stability in Tamlana sp.: 7.2-8.6 (the enzyme is stable over the range of pH 7.2-8.6 below 45°C) [Sun 2010]
Thermal stability in Tamlana sp.: 45-60 °C (enzyme activity is stable (more than 91%) for 2 h at temperatures of above 45°C. However, 90% of the activity is lost after incubation at 50-60°C for 30 min) [Sun 2010]
Purification in Tamlana sp.: ammonium sulfate precipitation, Sephadex G-200 gel filtration, and DE-cellulose 52 anion-exchange chromatography [Sun 2010]

Protein in Pseudomonas carrageenovora: studied in [Weigl 1966, McLean 1979, McLean 1981]; strain NCIMB 302 and strain 9 [Dyrset 1997]
Reaction and mechanism in Pseudomonas carrageenovora: 4-O-sulfonato-beta-D-galactopyranosyl-(1-4)-3,6-anhydro-alpha-D-galactopyranosyl-(1-3)-4-O-sulfonato-beta-D-galactopyranosyl-(1-4)-3,6-anhydro-alpha-D-galactopyranosyl-(1-3)-4-O-sulfonato-beta-D-galactopyranosyl-(1-4)-3,6-anhydro-alpha-D-galactopyranosyl- (endo or random mechanism) [Weigl 1966]
Natural substrates and products in Pseudomonas carrageenovora: induction by kappa-carrageenan [Dyrset 1997]
Substrates and products in Pseudomonas carrageenovora: kappa-carrageenan + H2O -> ? (product: 3-O-(3,6-anhydro-alpha-D-galactopyranosyl)-D-galactopyranose-4-O-sulfate, i.e. neocarrabiose-4-O-sufate, as the major degradation product) [Weigl 1966, McLean 1979]; kappa-carrageenan + H2O -> ? [McLean 1981, Dyrset 1997]
Localisation in Pseudomonas carrageenovora: extracellular [Weigl 1966]
Source tissue in Pseudomonas carrageenovora: culture medium [Weigl 1966]
Subunits in Pseudomonas carrageenovora: x * 35000, SDS-PAGE [McLean 1979]
Molecular weight in Pseudomonas carrageenovora: 35000 Da (x * 35000, SDS-PAGE) [McLean 1979]
pH optimum in Pseudomonas carrageenovora: 7.5 [Weigl 1966]; 8 (15 min assay) [McLean 1979]
pH range in Pseudomonas carrageenovora: 6-10 (about 45% of maximal activity) [McLean 1979]
Temperature optimum in Pseudomonas carrageenovora: 40 °C (15 min assay) [Weigl 1966]
Temperature range in Pseudomonas carrageenovora: 20-60 °C (20°C: about 60% of maximal activity, 60°C: about 25% of maximal activity, 15 min assay) [McLean 1979]
Thermal stability in Pseudomonas carrageenovora: 5 °C (stable for 2 weeks) [Weigl 1966]; 40 °C (stable for 3.5 h) [Weigl 1966]; 50 °C (10 min, inactivated) [Weigl 1966]
Application in Pseudomonas carrageenovora: analysis (studies of carrageenan structure) [McLean 1981]; molecular biology (potential use in the future in the field of seaweed biotechnology for obtaining protoplasts, and in molecular biology to prevent severe separation problems occuring in the presence of phycocolloid oligomers) [Dyrset 1997]; pharmacology (potential use in the future: production of defined phycocolloid oligomers for pharmacy and immunology) [Dyrset 1997]

Protein in Pseudoalteromonas sp.: studied in [Ma 2010]
Substrates and products in Pseudoalteromonas sp.: kappa-carrageenan + H2O -> kappa-neocarrabiose sulfate + kappa-neocarratetraose sulfate + kappa-neocarrahexaose sulfate + kappa-neocarraoctaose sulfate + kappa-neocarradecaose sulfate + D-galactose (product: main end-products) [Ma 2010]
Metals and ions in Pseudoalteromonas sp.: Na+ (the activity is optimum in the presence of 50 mM NaCl) [Ma 2010]
Inhibitors (-) in Pseudoalteromonas sp.: Co2+ (almost complete inhibition at 1 mM) [Ma 2010]; Cu2+ (almost complete inhibition at 1 mM) [Ma 2010]; EDTA (26% inhibition at 1 mM) [Ma 2010]; not inhibited by Sr2+, Ba2+, K+, Ca2+, Mg2+ or Fe2+ [Ma 2010]; Na+ (the activity is inhibited by more than 50 mM NaCl) [Ma 2010]; SDS (81% inhibition at 1 mM) [Ma 2010]; Zn2+ (almost complete inhibition at 1 mM) [Ma 2010]
Specific activity in Pseudoalteromonas sp.: 61 µmol/min/mg (cell-free culture supernatant, in 25 mM Tris-HCl (pH 8.0) at 32°C) [Ma 2010]; 5778 µmol/min/mg (after 95fold purification, in 25 mM Tris-HCl (pH 8.0) at 32°C) [Ma 2010]
Subunits in Pseudoalteromonas sp.: x * 35000, SDS-PAGE [Ma 2010]
Molecular weight in Pseudoalteromonas sp.: 35000 Da (x * 35000, SDS-PAGE) [Ma 2010]
pH optimum in Pseudoalteromonas sp.: 8 [Ma 2010]
Temperature optimum in Pseudoalteromonas sp.: 55 °C [Ma 2010]
pI in Pseudoalteromonas sp.: 8.5 (isoelectric focusing) [Ma 2010]
pH stability in Pseudoalteromonas sp.: 6.6-8.6 [Ma 2010]
Thermal stability in Pseudoalteromonas sp.: 28-75 °C (the enzyme is stable at 28°C, but 95% of the activity is lost at 50-75°C for 30 min) [Ma 2010]
Purification in Pseudoalteromonas sp.: ammonium sulfate precipitation, CM-cellulose 52 column chromatography, and Sephadex G-200 gel filtration [Ma 2010]

Protein in Pseudoalteromonas tetraodonis: cgk-k142a (E7FKF4) [Kobayashi 2012]
Natural substrates and products in Pseudoalteromonas tetraodonis: kappa-carrageen + H2O -> ? (the enzyme cleaves in an endo-fashion) [Kobayashi 2012]
Metals and ions in Pseudoalteromonas tetraodonis: Ca2+ (activates) [Kobayashi 2012]
Inhibitors (-) in Pseudoalteromonas tetraodonis: EDTA [Kobayashi 2012]; EGTA [Kobayashi 2012]; no effect by NEM, iodoacetate, 2-phenanthroline, DTT, 2-mercaptoethanol, N-bromosuccimide, and 4-chloromercuribenzoate [Kobayashi 2012]
Specific activity in Pseudoalteromonas tetraodonis: 8.16 µmol/min/mg (purified recombinant enzyme, pH 6.0, 50°C) [Kobayashi 2012]
Localisation in Pseudoalteromonas tetraodonis: extracellular (the enzyme contains an N-terminal 28-amino acid signal peptide) [Kobayashi 2012]
Subunits in Pseudoalteromonas tetraodonis: homodimer (2 * 41809, sequence calculation) [Kobayashi 2012]
Molecular weight in Pseudoalteromonas tetraodonis: 41809 Da (2 * 41809, sequence calculation) [Kobayashi 2012]; 85000 Da (recombinant enzyme, gel filtration) [Kobayashi 2012]
pH optimum in Pseudoalteromonas tetraodonis: 8 (recombinant enzyme, at 50°C) [Kobayashi 2012]; 8.8 (recombinant enzyme, at 30°C) [Kobayashi 2012]
Temperature optimum in Pseudoalteromonas tetraodonis: 55 °C (recombinant enzyme, pH 8.0) [Kobayashi 2012]
pI in Pseudoalteromonas tetraodonis: 5.1 (sequence calculation) [Kobayashi 2012]
Thermal stability in Pseudoalteromonas tetraodonis: no protective effect on enzyme thermal stability by Ca2+, Mg2+, agar, and NaCl [Kobayashi 2012]
Cloning in Pseudoalteromonas tetraodonis: DNA and amino acid sequence determination and analysis, recombinant expression in Escherichia coli strain DH5alpha as extracellular enzyme [Kobayashi 2012]
Purification in Pseudoalteromonas tetraodonis: recombinant extracelluar enzyme 388.6fold from Escherichia coli strain DH5alpha by ammonium sulfate fractionation, dialysis, anion and cation exchange chromatography to homogeneity [Kobayashi 2012]
Names used in Pseudoalteromonas tetraodonis: Cgk-K142 [Kobayashi 2012]; kappa-carrageenase-like protein [Kobayashi 2012]

Protein in Bacteria: strain Dsij, isolated from Delesseria sanguinea [Potin 1991]
Substrates and products in Bacteria: kappa-carrageenan + H2O -> ? (product: kappa-neocarratetraose) [Potin 1991]
Metals and ions in Bacteria: NaCl (optimal activity at 150 mM) [Potin 1991]
Inhibitors (-) in Bacteria: NaCl (above 150 mM) [Potin 1991]
KM in Bacteria: 0.244 mM for kappa-carrageenan [Potin 1991]
Subunits in Bacteria: x * 40000, SDS-PAGE [Potin 1991]
Molecular weight in Bacteria: 40000 Da (x * 40000, SDS-PAGE) [Potin 1991]
pH optimum in Bacteria: 7 (in MOPS buffer) [Potin 1991]; 7.2 (in Tris buffer) [Potin 1991]
pH range in Bacteria: 5-8 (pH 5.0: about 50% of maximal activity, pH 8.0: about 75% of maximal activity) [Potin 1991]
pH stability in Bacteria: 4 (1 h, about 65% loss of activity) [Potin 1991]; 4.5 (1 h, about 40% loss of activity) [Potin 1991]; 6 (1 h, about 30% loss of activity) [Potin 1991]; 7 (1 h, stable) [Potin 1991]; 8.5 (1 h, about 50% loss of activity) [Potin 1991]; 9 (1 h, about 75% loss of activity) [Potin 1991]
Thermal stability in Bacteria: 30 °C (2 h, stable) [Potin 1991]; 40 °C (stable for up to 1 h) [Potin 1991]
Storage in Bacteria: -20°C, stable for at least 16 months [Potin 1991]

Protein in Bacillus sp. HT19: studied in [Li 2019]
Natural substrates and products in Bacillus sp. HT19: kappa-carrageen + H2O -> kappa-neocarrabiose [Li 2019]
Substrates and products in Bacillus sp. HT19: no activity with iota-carrageenan, lambda-carrageenan, agar, and sodium alginate [Li 2019]
Metals and ions in Bacillus sp. HT19: Ni2+, Mg2+ and Mn2+ have almost no effect on the enzyme activity [Li 2019]
Activators (+) in Bacillus sp. HT19: Ca2+ (about 180% activity at 2 mM) [Li 2019]; Cu2+ (about 110% activity at 2 mM) [Li 2019]
Inhibitors (-) in Bacillus sp. HT19: Cd2+ (about 80% residual activity at 2 mM) [Li 2019]; EDTA (about 90% residual activity at 2 mM) [Li 2019]; Fe2+ (about 70% residual activity at 2 mM) [Li 2019]; Sr2+ (about 50% residual activity at 2 mM) [Li 2019]
Subunits in Bacillus sp. HT19: x * 45000, SDS-PAGE [Li 2019]
pH optimum in Bacillus sp. HT19: 7 [Li 2019]
pH range in Bacillus sp. HT19: 6-9 (more than 65% activity between pH 6.0 and 9.0) [Li 2019]
Temperature optimum in Bacillus sp. HT19: 60 °C [Li 2019]
Temperature range in Bacillus sp. HT19: 40-70 °C (about 40% activity at 40°C, about 90% activity at 50°C, 100% activity at 60°C, about 55% activity at 70°C) [Li 2019]
Thermal stability in Bacillus sp. HT19: 50-70 °C (the enzyme retains more than 90% of its initial activity after incubation at 50-60°C for 24 h. The activity declines sharply after 60 min of incubation at 70°C) [Li 2019]
Purification in Bacillus sp. HT19: Q-Sepharose column chromatography and Sephadex G200 gel filtration [Li 2019]
Names used in Bacillus sp. HT19: Car19 [Li 2019]

Protein in Shewanella sp.: Kz7 W8V7X4 [Wang 2015]
Natural substrates and products in Shewanella sp.: kappa-carrageen + H2O; comment, then products: Kz7 kappa-neocarratetraose + kappa-neocarrabiose [Wang 2015]
Substrates and products in Shewanella sp.: kappa-carrageen + H2O -> Kz7 kappa-neocarratetraose + kappa-neocarrabiose [Wang 2015]
Metals and ions in Shewanella sp.: Ca2+ 132.4% activity at 1 mM Shewanella sp. Kz7 Mn2+ 109.2% activity at 1 mM Shewanella sp. Kz7 [Wang 2015]
Activators (+) in Shewanella sp.: NaCl the enzyme does not require NaCl for activity, although its activity is enhanced by NaCl (226.8% activity at 200 mM) Kz7 [Wang 2015]
Inhibitors (-) in Shewanella sp.: Al3+ 72.3% residual activity at 1 mM Shewanella sp. Kz7 Cu2+ 26.3% residual activity at 1 mM Shewanella sp. Kz7 EDTA 90.8% residual activity at 1 mM Shewanella sp. Kz7 Fe2+ 83.8% residual activity at 1 mM Shewanella sp. Kz7 K+ 82.6% residual activity at 1 mM Shewanella sp. Kz7 Li+ 92.1% residual activity at 1 mM Shewanella sp. Kz7 Mg2+ 83.3% residual activity at 1 mM Shewanella sp. Kz7 NH4+ 81.1% residual activity at 1 mM Shewanella sp. Kz7 SDS 21.1% residual activity at 1 mM Shewanella sp. Kz7 Zn2+ 35.4% residual activity at 1 mM Shewanella sp. Kz7 [Wang 2015]
Subunits in Shewanella sp.: x * 45000, SDS-PAGE Shewanella sp. Kz7 ? x * 42743, calculated from amino acid sequence Shewanella sp. Kz7 [Wang 2015]
Temperature optimum in Shewanella sp.: 45 Kz7 [Wang 2015]
pI in Shewanella sp.: Kz7 calculated from amino acid sequence 9.1 [Wang 2015]
pH stability in Shewanella sp.: 6 9 the enzyme is stable within a range of pH 6.0-9.0 Kz7 [Wang 2015]
Cloning in Shewanella sp.: expressed in Escherichia coli BL21(DE3) cells Kz7 [Wang 2015]
Purification in Shewanella sp.: Ni-Sepharose column chromatography Kz7 [Wang 2015]
Names used in Shewanella sp.: CgkS Kz7 [Wang 2015]
Temperature Stability [°C] in Shewanella sp.: 30 85% of the enzymatic activities remain after being incubated at 30°C for 1 h Kz7 [Wang 2015]
pH Optimum in Shewanella sp.: 8 in phosphate buffer Kz7 [Wang 2015]

Protein in Zobellia galactanivorans: cgkA (G0L921) [Matard-Mann 2017]
Natural substrates and products in Zobellia galactanivorans: kappa-carrageen + H2O -> kappa-neocarrahexaose + kappa-neocarratetraose [Matard-Mann 2017]
KM in Zobellia galactanivorans: 0.000822 mM for kappa-carrageen (wild type enzyme, at pH 7.0 and 40°C) [Matard-Mann 2017]
kcat in Zobellia galactanivorans: 914.65 s-1 for kappa-carrageen (wild type enzyme, at pH 7.0 and 40°C) [Matard-Mann 2017]
kcat/KM in Zobellia galactanivorans: 1110000 mM-1 s-1 for kappa-carrageen (wild type enzyme, at pH 7.0 and 40°C) [Matard-Mann 2017]
Crystal structure in Zobellia galactanivorans: hanging drop vapor diffusion method, 28-29% PEG 3350, 100 mM MES, pH 6.5, and 0.3 M NaNO3 [Matard-Mann 2017]
Cloning in Zobellia galactanivorans: expressed in Escherichia coli BL21(DE3) cells [Matard-Mann 2017]
Purification in Zobellia galactanivorans: Ni affinity column chromatography and Sephadex gel filtration [Matard-Mann 2017]
Names used in Zobellia galactanivorans: CgkA [Matard-Mann 2017]; CgkAGH16 [Matard-Mann 2017]

Protein in Diadema setosum: Leske [Benites 1977, Benites 1978]
Substrates and products in Diadema setosum: kappa-carrageenan + H2O -> ? [Benites 1977, Benites 1978]; raffinose and p-nitrophenyl-alpha-D-galactopyranoside are not hydrolyzed [Benites 1978]; p-nitrophenyl-beta-D-galactopyranoside + H2O -> ? [Benites 1978]
Source tissue in Diadema setosum: alimentary canal [Benites 1977, Benites 1978]
pH optimum in Diadema setosum: 7.6 [Benites 1977, Benites 1978]
pH range in Diadema setosum: 5-9 (broad range of activity) [Benites 1977, Benites 1978]
Storage in Diadema setosum: -20°C, stable for several months [Benites 1977]
Purification in Diadema setosum: partial [Benites 1977]

Protein in Pseudoalteromonas sp. ASY5: studied in [Xiao 2016]
Natural substrates and products in Pseudoalteromonas sp. ASY5: kappa-carrageen + H2O -> ? + D-galactose [Xiao 2016]
pH optimum in Pseudoalteromonas sp. ASY5: 7.5 (free enzyme) [Xiao 2016]; 7.5 (enzyme immobilized on magnetic iron oxide nanoparticles) [Xiao 2016]
Temperature optimum in Pseudoalteromonas sp. ASY5: 55 °C (enzyme immobilized on magnetic iron oxide nanoparticles) [Xiao 2016]; 60 °C (free enzyme) [Xiao 2016]
Thermal stability in Pseudoalteromonas sp. ASY5: 4 °C (the half-life of free enzyme and enzyme immobilized on magnetic iron oxide nanoparticles at 4°C are 17.4 and 20.6 d, respectively) [Xiao 2016]
Stability in Pseudoalteromonas sp. ASY5: the magnetic iron oxide nanoparticles-immobilized enzyme maintains 43.5% of the original activity after being used 4 times [Xiao 2016]
Names used in Pseudoalteromonas sp. ASY5: CgkA [Xiao 2016]

Protein in Pseudoalteromonas porphyrae LL1: studied in [Liu 2011, Zhao 2018]
Natural substrates and products in Pseudoalteromonas porphyrae LL1: kappa-carrageen + H2O -> kappa-neocarraoctaose + kappa-neocarrahexaose + kappa-neocarratetraose + kappa-neocarrabiose [Zhao 2018]
Substrates and products in Pseudoalteromonas porphyrae LL1: agar + H2O -> ? (1.5% activity compared to kappa-carrageenan) [Liu 2011]; iota-carrageenan + H2O -> ? (1% activity compared to kappa-carrageenan) [Liu 2011]; kappa-carrageenan + H2O -> tetrasaccharides (100% activity) [Liu 2011]; lambda-carrageenan + H2O -> ? (39.3% activity compared to kappa-carrageenan) [Liu 2011]

Protein in Cellulophaga lytica N5-2: isolated from the sediment of carrageenan production base in Hainan (Hainan, China) [Yao 2013]; A0A2I4KDZ0 [Cui 2017]
Substrates and products in Cellulophaga lytica N5-2: kappa-carrageen + H2O -> kappa-neocarrahexaose-sulfate + kappa-neocarrabiose-sulfate + kappa-neocarrahexaose-sulfate (the enzyme is specific for the beta-1,4 linkage and hydrolyzes kappa-carrageenan into kappa-neocarraoctaose-sulfate and kappa-neocarrahexaose-sulfate first, and then brakes kappa-neocarraoctaose-sulfate into kappa-neocarrabiose-sulfate and kappa-neocarrahexaose-sulfate, NMR spectroscopy analysis, overview) [Yao 2013]; kappa-carrageen + H2O -> kappa-neocarraoctaose + kappa-neocarrahexaose [Cui 2017]; no activity with iota- or lambda-carrageenan, or any other polysaccharides such as agar, alginate, cellulose and starch [Cui 2017]

Protein in Cytophaga sp. 1k-C783: 1k-C783 [Sarwar 1983, Sarwar 1985, Sarwar 1987]
Natural substrates and products in Cytophaga sp. 1k-C783: glucose, cellobiose and galactose inhibit enzyme production [Sarwar 1983]
Substrates and products in Cytophaga sp. 1k-C783: kappa-carrageenan + H2O -> ? [Sarwar 1983, Sarwar 1985, Sarwar 1987]

References:
[Weigl 1966] Weigl, J.; Yaphe, W. The enzymic hydrolysis of carrageenan by Pseudomonas carrageenovora: purification of a kappa-carrageenase (1966), Can. J. Microbiol., 12, 939-947.
[McLean 1979] McLean, M.M.; Williamson, F.B. kappa-Carrageenase from Pseudomonas carrageenovora (1979), Eur. J. Biochem., 93, 553-558.
[Benites 1977] Benites, L.V.; Macaranas, J.M. Partial purification of a carragenase from the tropical sea urchin Diadema setosum (1977), Proc. Int. Seaweed Symp., 9, 353-359.
[Benites 1978] Benites, L.V.; Macaranas, J.M. Purification and characterization of a kappa-carragenase from the tropical sea urchin, Diadema setosum Leske (1978), Inf. Ser. , N. Z. Dep. Sci. Ind. Res. , 137 (Proc. Int. Symp. Mar. Biogeogr. Evol. South. Hemisphere), 2, 371-376.
[McLean 1981] McLean, M.W.; Williamson, F.B. Enzymes from Pseudomonas carrageenovora. Application to studies of carrageenan structure (1981), Proc. Int. Seaweed Symp., 10, 479-484.
[Dyrset 1997] Dyrset, N.; Lystad, K.Q.; Levine, D.W. Development of a fermentation process for production of a kappa-carrageenase from Pseudomonas carrageenovora (1997), Enzyme Microb. Technol., 20, 418-423.
[Sarwar 1983] Sarwar, G.; Sakata, T.; Kakimoto, D. The production and characteristics of carrageenase from marine Cytophaga (1983), Nippon Suisan Gakkaishi, 49, 1689-1694.
[Sarwar 1985] Sarwar, G.; Oda, H.; Sakawa, T.; Kakimoto, D. Potentiality of artificial sea water salts for the production of carrageenase by a marine Cytophaga sp (1985), Microbiol. Immunol., 29, 405-411.
[Sarwar 1987] Sarwar, G.; Matayoshi, S.; Oda, H. Purification of a kappa-carrageenase from marine Cytophaga species (1987), Microbiol. Immunol., 31, 869-877.
[Potin 1991] Potin, P.; Sanseau, A.; le Gall, Y.; Rochas, C.; Kloareg, B. Purification and characterization of a new kappa-carrageenase from a marine Cytophaga-like bacterium (1991), Eur. J. Biochem., 201, 241-247.
[Khambhaty 2007] Khambhaty, Y.; Mody, K.; Jha, B. Purification and characterization of k-carrageenase from a novel gamma-proteobacterium, Pseudomonas elongata (MTCC 5261) syn. Microbulbifer elongatus comb. Nov (2007), Biotechnol. Bioprocess Eng., 12, 668-675.
[Hu 2006] Hu, X.; Jiang, X.; Aubree, E.; Boulenguer, P.; Critchley, A.T. Preparation and in vivo antitumor activity of kappa-carrageenan oligosaccharides (2006), Pharm. Biol., 44, 646-650.
[Sun 2010] Sun, F.; Ma, Y.; Wang, Y.; Liu, Q. Purification and characterization of novel kappa-carrageenase from marine Tamlana sp. HC4 (2010), Chin. J. Oceanol. Limnol., 28, 1139-1145.
[Ma 2010] Ma, Y.; Dong, S.; Jiang, X.; Li, J.; Mou, H. PURIFICATION AND CHARACTERIZATION OF ?-CARRAGEENASE FROM MARINE BACTERIUM MUTANT STRAIN PSEUDOALTEROMONAS SP. AJ5-13 AND ITS DEGRADED PRODUCTS (2010), J. Food Biochem., 34, 661-678.
[Liu 2011] Liu, G.; Li, Y.; Chi, Z.; Chi, Z. Purification and characterization of kappa-carrageenase from the marine bacterium Pseudoalteromonas porphyrae for hydrolysis of kappa-carrageenan (2011), Process Biochem., 46, 265-271.
[Kobayashi 2012] Kobayashi, T.; Uchimura, K.; Koide, O.; Deguchi, S.; Horikoshi, K. Genetic and biochemical characterization of the Pseudoalteromonas tetraodonis alkaline kappa-carrageenase (2012), Biosci. Biotechnol. Biochem., 76, 506-511.
[Yao 2013] Yao, Z.; Wang, F.; Gao, Z.; Jin, L.; Wu, H. Characterization of a kappa-carrageenase from marine Cellulophaga lytica strain N5-2 and analysis of its degradation products (2013), Int. J. Mol. Sci., 14, 24592-24602.
[Chauhan 2016] Chauhan, P.S.; Saxena, A. Bacterial carrageenases an overview of production and biotechnological applications (2016), 3 Biotech, 6, 146 .
[Xiao 2016] Xiao, A.; Xu, C.; Lin, Y.; Ni, H.; Zhu, Y.; Cai, H. Preparation and characterization of kappa-carrageenase immobilized onto magnetic iron oxide nanoparticles (2016), Electron. J. Biotechnol., 19, 1-7 .
[Cui 2017] Cui, H.; Peng, Y.; Zhao, B.; Liu, Y.; Chen, F.; Wu, H.; Yao, Z. Cloning, identification and characterization of a novel kappa-carrageenase from marine bacterium Cellulophaga lytica strain N5-2 (2017), Int. J. Biol. Macromol., 105, 509-515 .
[Shen 2018] Shen, J.; Chang, Y.; Chen, F.; Dong, S. Expression and characterization of a kappa-carrageenase from marine bacterium Wenyingzhuangia aestuarii OF219 A biotechnological tool for the depolymerization of kappa-carrageenan (2018), Int. J. Biol. Macromol., 112, 93-100 .
[Matard-Mann 2017] Matard-Mann, M.; Bernard, T.; Leroux, C.; Barbeyron, T.; Larocque, R.; Prechoux, A.; Jeudy, A.; Jam, M.; Nyvall Collen, P.; Michel, G.; Czjzek, M. Structural insights into marine carbohydrate degradation by family GH16 kappa-carrageenases (2017), J. Biol. Chem., 292, 19919-19934 .
[Zhu 2016] Zhu, B.; Ning, L. Purification and characterization of a new kappa-carrageenase from the marine bacterium Vibrio sp. NJ-2 (2016), J. Microbiol. Biotechnol., 26, 255-262 .
[Wang 2015] Wang, L.; Li, S.; Zhang, S.; Li, J.; Yu, W.; Gong, Q. A new kappa-carrageenase CgkS from marine bacterium Shewanella sp. Kz7 (2015), J. Ocean Univ. China, 14, 759-763 .
[Li 2019] Li, J.; Pan, A.; Xie, M.; Zhang, P.; Gu, X. Characterization of a thermostable kappa-carrageenase from a hot spring bacterium and plant protection activity of the oligosaccharide enzymolysis product (2019), J. Sci. Food Agric., 99, 1812-1819 .
[Zhao 2018] Zhao, Y.; Chi, Z.; Xu, Y.; Shi, N.; Chi, Z.; Liu, G. High-level extracellular expression of kappa-carrageenase in Brevibacillus choshinensis for the production of a series of kappa-carrageenan oligosaccharides (2018), Process Biochem., 64, 83-92 .